Signaling by BMP
Signed pathway graph from Reactome. Organism: Homo sapiens.

- ATP activates or gives rise to (+) Dimeric BMP2:BMP type II receptor:Phospho-BMP type I receptor complex; ADP; BMP2:BMP type II receptor:Phospho-BMP type I receptor:Endofin:Phospho-R-SMAD1/5/9
- Heteromeric BMP receptor complex is a complex of BMP type I receptor dimer, BMP type II receptor dimer
- Dimeric BMP2:BMP type II:type I receptor complex is a complex of Heteromeric BMP receptor complex, Dimeric BMP2
- Dimeric BMP2:BMP type II:type I receptor complex activates or gives rise to (+) ADP; Dimeric BMP2:BMP type II receptor:Phospho-BMP type I receptor complex
- Dimeric BMP2:BMP type II receptor:Phospho-BMP type I receptor complex activates or gives rise to (+) BMP2:BMP type II receptor:Phospho-BMP type I receptor:Endofin:Phospho-R-SMAD1/5/9
- BMP2:BMP type II receptor:Phospho-BMP type I receptor:I-SMAD:SMURF is a complex of I-SMAD:SMURF, Dimeric BMP2:BMP type II receptor:Phospho-BMP type I receptor complex
- Ligand Trap:BMP2 is a complex of Ligand Trap, Dimeric BMP2
- BMP2:BMP type II receptor:Phospho-BMP type I receptor:Endofin:R-SMAD1/5/9 is a complex of R-Smad1/5/8, Dimeric BMP2:BMP type II receptor:Phospho-BMP type I receptor complex, ZFYVE16
- BMP2:BMP type II receptor:Phospho-BMP type I receptor:Endofin:R-SMAD1/5/9 activates or gives rise to (+) ADP; BMP2:BMP type II receptor:Phospho-BMP type I receptor:Endofin:Phospho-R-SMAD1/5/9
- Phospho-R-SMAD1/5/9 is released or formed from BMP2:BMP type II receptor:Phospho-BMP type I receptor:Endofin:Phospho-R-SMAD1/5/9
- I-Smad:Phospho-R-Smad1/5/8 is a complex of Phospho-R-SMAD1/5/9
- Phospho-r-SMAD1/5/8:Co-SMAD is a complex of SMAD4, Phospho-R-SMAD1/5/9
- Phospho-r-SMAD1/5/8:Co-SMAD activates or gives rise to (+) Phospho-r-SMAD1/5/8:Co-SMAD
- Phospho-r-SMAD1/5/8:Co-SMAD:SKI is a complex of SKI, Phospho-r-SMAD1/5/8:Co-SMAD
- BMP2:BMP type II receptor:Phospho-BMP type I receptor:Endofin is a complex of BMP2:BMP type II receptor:Phospho-BMP type I receptor:Endofin:Phospho-R-SMAD1/5/9

Genes (4): BMP2, SKI, SMAD4, ZFYVE16